Ortholog: archaeal flagellin FlaB
KEGG ortholog K07325
Symbol: flaB, flgA

## Pathways
Two-component system (map02020)

## Functional classification
KEGG Orthology (KO) > Brite Hierarchies > Protein families: signaling and cellular processes > Secretion system
KEGG Orthology (KO) > Brite Hierarchies > Protein families: signaling and cellular processes > Bacterial motility proteins
Secretion system > Type II secretion system > Archaeal flagellar protein
Bacterial motility proteins > Flagellar system > Archaeal flagellar assembly proteins

## Cross-references
COG: COG1681

## References
Tripepi M et al. Haloferax volcanii flagella are required for motility but are not involved in PibD-dependent surface adhesion. J Bacteriol 192:3093-102 (2010) doi:10.1128/JB.00133-10
